EC 1.14.13.44: 2-hydroxybiphenyl 3-monooxygenase (BRENDA) (part 1 of 2)
Synonyms: HbpA, oxygenase, 2-hydroxybiphenyl 3-mono-
MetaCyc pathways: 2,2'-dihydroxybiphenyl degradation; 2-hydroxybiphenyl degradation; 2-propylphenol degradation; toluene degradation to 2-hydroxypentadienoate I (via o-cresol)
BRENDA pathways: aerobic toluene degradation
KEGG pathways: Microbial metabolism in diverse environments

Protein:
- Pseudomonas nitroreducens [Meyer 2003]
- HBP1; Pseudomonas nitroreducens, Pseudomonas nitroreducens HBP1 [Meyer 2002a, Meyer 2002b, Suske 1999, Suske 1997]
- JM101; Escherichia coli, Escherichia coli JM101 [Held 1999]
- hbpA (O06647); Pseudomonas nitroreducens [Kanteev 2015, Jensen 2015, Lazar 2019a, Lazar 2019b]
- hbpA (O06647) (Pseudomonas azelaica); Pseudomonas nitroreducens [Bregman-Cohen 2018]

Reaction and mechanism:
- 2-hydroxybiphenyl + NADH + H+ + O2 = 2,3-dihydroxybiphenyl + NAD+ + H2O (ternary complex mechanism); Pseudomonas nitroreducens [Suske 1999]

Natural substrates and products:
- 2-hydroxybiphenyl + NADH + H+ + O2 -> 2,3-dihydroxybiphenyl + NAD+ + H2O; Pseudomonas nitroreducens [Lazar 2019b, Bregman-Cohen 2018]
- 2-hydroxybiphenyl + NADH + O2 -> 2,3-dihydroxybiphenyl + NAD+ + H2O (first enzyme of 2-hydroxybiphenyl degradation); Pseudomonas nitroreducens, Pseudomonas nitroreducens HBP1 [Suske 1997]
- 2-hydroxybiphenyl + NADH + O2 -> 2,3-dihydroxybiphenyl + NAD+ + H2O (first enzyme of the 2-hydroxybiphenyl degradation pathway); Pseudomonas nitroreducens [Meyer 2003]

Substrates and products:
- Asp222 is involved in substrate activation in HbpA; Pseudomonas nitroreducens, Pseudomonas nitroreducens HBP1 [Meyer 2002b]
- Ile244 is located in the substrate binding pocket and is involved in accomodating the phenyl substituent of the phenol; Pseudomonas nitroreducens, Pseudomonas nitroreducens HBP1 [Meyer 2002a]
- comparisons of substrate binding structures, overview; Pseudomonas nitroreducens [Lazar 2019b]
- the substrates partially uncouple oxygen activation from hydroxylation with resultant reduction of both atoms of oxygen to form hydrogen peroxide; Pseudomonas nitroreducens, Pseudomonas nitroreducens HBP1 [Suske 1997]
- wild-type enzyme HbpA has a broad substrate range and catalyzes the regioselective ortho-hydroxylation of a wide range of 2-substituted phenols to the corresponding catechols. It possess pro-S enantioselectivity towards the production of several chiral sulfoxides, whereas its mutant variant M321F exhibits improved enantioselectivity, while mutant M321A shows altered regioselectivity by oxidizing 3-hydroxybiphenyl, and thus enabling the production of a distinct antioxidant, 3,4-dihydroxybiphenyl. Identification of substrates and products by GC/MS; Pseudomonas nitroreducens [Bregman-Cohen 2018]
- 2,2'-dihydroxybiphenyl + NADH + O2 -> 2,2',3-trihydroxybiphenyl + NAD+ + H2O; Pseudomonas nitroreducens [Suske 1997]
- 2,2'-dihydroxybiphenyl + NADPH + O2 -> 2,2',3-trihydroxybiphenyl + NADP+ + H2O; Pseudomonas nitroreducens [Suske 1997]
- 2,3-dihydroxybiphenyl + NADH + H+ + O2 -> ?; Pseudomonas nitroreducens [Kanteev 2015]
- 2,5-dihydroxybiphenyl + NADH + O2 -> 2,3,5-trihydroxybiphenyl + NAD+ + H2O; Pseudomonas nitroreducens [Suske 1997]
- 2-ethylphenol + NADH + O2 -> 1,2-dihydroxy-3-ethylbenzene + NAD+ + H2O; Pseudomonas nitroreducens [Suske 1997]
- 2-hydroxybiphenyl + NADH + H+ + O2 -> 2,3-dihydroxybiphenyl + NAD+ + H2O; Pseudomonas nitroreducens [Jensen 2015]
- 2-hydroxybiphenyl + NADH + H+ + O2 -> 2,3-dihydroxybiphenyl + NAD+ + H2O (it is suggested that Trp225, which is located in the active site, facilitates proper substrate entrance into the binding pocket); Pseudomonas nitroreducens [Kanteev 2015]
- 2-hydroxybiphenyl + NADH + O2 -> 2,3-dihydroxybiphenyl + NAD+ + H2O; Pseudomonas nitroreducens, Pseudomonas nitroreducens HBP1 [Meyer 2002a, Suske 1999, Suske 1997, Meyer 2003]
- 2-hydroxybiphenyl + NADH + O2 -> 2,3-dihydroxybiphenyl + NAD+ + H2O (ternary complex mechanism in which the aromatic substrate has strict control in both the reductive and oxidative half-reaction in a way that reactions leading to substrate hydroxylation are favored over those leading to the futile formation of hydrogen peroxide. NAD+ release from the reduced enzyme-substrate complex is the slowest step in catalysis); Pseudomonas nitroreducens, Pseudomonas nitroreducens HBP1 [Suske 1999]
- 2-hydroxybiphenyl + NADH + O2 -> 2,3-dihydroxybiphenyl + NAD+ + H2O (the activity of the mutant enzyme HbpAind is six times lower than that of the wild-type enzyme); Pseudomonas nitroreducens, Pseudomonas nitroreducens HBP1 [Meyer 2002b]
- 2-hydroxybiphenyl + NADPH + O2 -> 2,3-dihydroxybiphenyl + NADP+ + H2O; Pseudomonas nitroreducens, Pseudomonas nitroreducens HBP1 [Suske 1997]
- 2-hydroxybiphenyl + O2 + NADH + H+ -> 3-phenylcatechol + NAD+ + H2O; Escherichia coli, Escherichia coli JM101 [Held 1999]
- 2-methylphenol + NADH + O2 -> 1,2-dihydroxy-3-methylbenzene + NAD+ + H2O; Pseudomonas nitroreducens [Suske 1997]
- 2-propylphenol + NADH + O2 -> 1,2-dihydroxy-3-propylbenzene + NAD+ + H2O; Pseudomonas nitroreducens, Pseudomonas nitroreducens HBP1 [Suske 1999, Suske 1997]
- 2-sec-butylphenol + NADH + O2 -> 2-sec-butylcatechol + NAD+ + H2O; Pseudomonas nitroreducens, Pseudomonas nitroreducens HBP1 [Meyer 2002a, Suske 1999, Suske 1997]
- 2-sec-butylphenol + NADPH + O2 -> 2-sec-butylcatechol + NADP+ + H2O; Pseudomonas nitroreducens [Suske 1997]
- 2-tert-butylphenol + NADH + O2 -> 1,2-dihydroxy-3-tert-butylbenzene + NAD+ + H2O; Pseudomonas nitroreducens, Pseudomonas nitroreducens HBP1 [Meyer 2002a, Suske 1997]
- 3-hydroxybiphenyl + NADH + H+ + O2 -> 3,4-dihydroxybiphenyl + NAD+ + H2O (activity of enzyme mutant M321A); Pseudomonas nitroreducens [Bregman-Cohen 2018]
- guaiacol + NADH + O2 -> 2,3-dihydroxy-methoxybenzene + NAD+ + H2O (i.e. 2-methoxyphenol); Pseudomonas nitroreducens, Pseudomonas nitroreducens HBP1 [Meyer 2002a]
- indole + NADH + O2 -> ?; Pseudomonas nitroreducens, Pseudomonas nitroreducens HBP1 [Meyer 2002b]

Cofactors:
- FAD; Pseudomonas nitroreducens [Bregman-Cohen 2018]
- FAD (FAD-dependent monooxygenase); Pseudomonas nitroreducens [Jensen 2015]
- FAD (binding domain structure comparisons, overview); Pseudomonas nitroreducens [Lazar 2019b]
- FAD (each subunit contains a noncovalently but tightly bound FAD); Pseudomonas nitroreducens [Meyer 2003]
- FAD (flavoenzyme); Pseudomonas nitroreducens [Meyer 2002a, Suske 1999]
- FAD (one molecule of noncovalently bound FAD per subunit); Pseudomonas nitroreducens [Suske 1997]
- FAD (residue Arg242 is suggested to facilitate FAD movement and reduction); Pseudomonas nitroreducens [Kanteev 2015]
- NADH; Pseudomonas nitroreducens, Escherichia coli [Meyer 2002a, Meyer 2002b, Suske 1999, Suske 1997, Meyer 2003, Held 1999, Lazar 2019b, Bregman-Cohen 2018]
- NADPH (can replace NADH as electron donor, Km-value for NADPH is much higher than for NADH); Pseudomonas nitroreducens [Suske 1997]

Inhibitors (-):
- 2,3-Dihydroxybiphenyl (inhibits reaction with 2-hydroxybiphenyl); Pseudomonas nitroreducens [Suske 1997]
- AgNO3 (0.01 mM, complete inhibition); Pseudomonas nitroreducens [Suske 1997]
- CuSO4 (0.01 mM, complete inhibition); Pseudomonas nitroreducens [Suske 1997]
- FeSO4 (0.08 mM, 30% inhibition); Pseudomonas nitroreducens [Suske 1997]
- HgCl2 (0.01 mM, complete inhibition); Pseudomonas nitroreducens [Suske 1997]
- mercury; Pseudomonas nitroreducens [Meyer 2003]
- NaCl (10 mM, 36% inhibition. 100 mM, 89% inhibition); Pseudomonas nitroreducens [Suske 1997]
- p-hydroxymercuribenzoate (partial protection in presence of 2-hydroxybiphenyl, reversed by excess of dithiothreitol); Pseudomonas nitroreducens [Suske 1997]
- platinum; Pseudomonas nitroreducens [Meyer 2003]
- silver; Pseudomonas nitroreducens [Meyer 2003]

Ki:
- 0.9 mM for 2,3-Dihydroxybiphenyl; Pseudomonas nitroreducens [Suske 1997]

KM:
- Km-values for wild-type and mutant enzymes; Pseudomonas nitroreducens [Meyer 2002a]
- 0.0018 mM for 2-Hydroxybiphenyl (mutant M321F, pH 7.5, 30°C); Pseudomonas nitroreducens [Bregman-Cohen 2018]
- 0.0019 mM for 2-Hydroxybiphenyl; Pseudomonas nitroreducens [Suske 1999]
- 0.0028 mM for 2-Hydroxybiphenyl (mutant M223E, pH 7.5, 30°C); Pseudomonas nitroreducens [Bregman-Cohen 2018]
- 0.0028 mM for 2-Hydroxybiphenyl (reaction with NADH and O2); Pseudomonas nitroreducens [Suske 1997]
- 0.0031 mM for 2-Hydroxybiphenyl (pH 7.5, 30°C, wild-type enzyme); Pseudomonas nitroreducens [Kanteev 2015]
- 0.0031 mM for 2-Hydroxybiphenyl (pH 7.5, temperature not specified in the publication, mutant enzyme H48A); Pseudomonas nitroreducens [Jensen 2015]
- 0.0031 mM for 2-Hydroxybiphenyl (reaction with NADPH and O2); Pseudomonas nitroreducens [Suske 1997]
- 0.0031 mM for 2-Hydroxybiphenyl (recombinant wild-type enzyme, pH 7.5, 30°C); Pseudomonas nitroreducens [Bregman-Cohen 2018]
- 0.0033 mM for 2-Hydroxybiphenyl (pH 7.5, temperature not specified in the publication, wild-type enzyme); Pseudomonas nitroreducens [Jensen 2015]
- 0.0034 mM for 2,2'-Dihydroxybiphenyl (reaction with NADPH and O2); Pseudomonas nitroreducens [Suske 1997]
- 0.004 mM for 2,2'-Dihydroxybiphenyl (reaction with NADH and O2); Pseudomonas nitroreducens [Suske 1997]
- 0.0048 mM for 2-Hydroxybiphenyl (pH 7.5, temperature not specified in the publication R242A); Pseudomonas nitroreducens [Jensen 2015]
- 0.005 mM for 2-Hydroxybiphenyl (pH 7.5, temperature not specified in the publication, mutant enzyme D117A); Pseudomonas nitroreducens [Jensen 2015]
- 0.0057 mM for 2-sec-Butylphenol (reaction with NADH or NADPH and O2); Pseudomonas nitroreducens [Suske 1997]
- 0.006 mM for 2-Hydroxybiphenyl (mutant W97A, pH 7.5, 30°C); Pseudomonas nitroreducens [Bregman-Cohen 2018]
- 0.0065 mM for 2-Hydroxybiphenyl (mutant M223K, pH 7.5, 30°C); Pseudomonas nitroreducens [Bregman-Cohen 2018]
- 0.0097 mM for NADH (reaction with 2-hydroxybiphenyl); Pseudomonas nitroreducens [Suske 1999]
- 0.0123 mM for 2-Hydroxybiphenyl (mutant M223A, pH 7.5, 30°C); Pseudomonas nitroreducens [Bregman-Cohen 2018]
- 0.0153 mM for 2-Hydroxybiphenyl (mutant M321V, pH 7.5, 30°C); Pseudomonas nitroreducens [Bregman-Cohen 2018]
- 0.0156 mM for 2-Hydroxybiphenyl (mutant M321L, pH 7.5, 30°C); Pseudomonas nitroreducens [Bregman-Cohen 2018]
- 0.0169 mM for 2-Hydroxybiphenyl (mutant W97Y, pH 7.5, 30°C); Pseudomonas nitroreducens [Bregman-Cohen 2018]
- 0.0216 mM for NADH (reaction with 2,2'-dihydroxybiphenyl and O2); Pseudomonas nitroreducens [Suske 1997]
- 0.0228 mM for 2-Hydroxybiphenyl (pH 7.5, 30°C, mutant enzyme W225Y); Pseudomonas nitroreducens [Kanteev 2015]
- 0.0236 mM for 2-Hydroxybiphenyl (mutant M223I, pH 7.5, 30°C); Pseudomonas nitroreducens [Bregman-Cohen 2018]
- 0.0266 mM for 2-Hydroxybiphenyl (pH 7.5, 30°C, mutant enzyme G255F); Pseudomonas nitroreducens [Kanteev 2015]
- 0.0268 mM for NADH (reaction with 2-hydroxybiphenyl and O2); Pseudomonas nitroreducens [Suske 1997]
- 0.0278 mM for 2-Hydroxybiphenyl (pH 7.5, 30°C, mutant enzyme R242E); Pseudomonas nitroreducens [Kanteev 2015]
- 0.0292 mM for O2 (reaction with 2-hydroxybiphenyl and NADH); Pseudomonas nitroreducens [Suske 1997]
- 0.0295 mM for 2-Hydroxybiphenyl (pH 7.5, 30°C, mutant enzyme W225A); Pseudomonas nitroreducens [Kanteev 2015]
- 0.0462 mM for 2-Hydroxybiphenyl (mutant M321A, pH 7.5, 30°C); Pseudomonas nitroreducens [Bregman-Cohen 2018]
- 0.0787 mM for 2-Hydroxybiphenyl (mutant M223Q, pH 7.5, 30°C); Pseudomonas nitroreducens [Bregman-Cohen 2018]
- 0.0943 mM for NADPH (reaction with 2,2'-dihydroxybiphenyl and O2); Pseudomonas nitroreducens [Suske 1997]
- 0.102 mM for NADH (pH 7.5, 30°C, mutant enzyme W225Y); Pseudomonas nitroreducens [Kanteev 2015]
- 0.137 mM for NADPH (reaction with 2-hydroxybiphenyl and O2); Pseudomonas nitroreducens [Suske 1997]
- 0.149 mM for NADH (pH 7.5, 30°C, wild-type enzyme); Pseudomonas nitroreducens [Kanteev 2015]
- 0.222 mM for NADH (pH 7.5, 30°C, mutant enzyme R242Q); Pseudomonas nitroreducens [Kanteev 2015]
- 0.253 mM for NADH (pH 7.5, 30°C, mutant enzyme W225A); Pseudomonas nitroreducens [Kanteev 2015]
- 0.336 mM for NADH (pH 7.5, 30°C, mutant enzyme R242A); Pseudomonas nitroreducens [Kanteev 2015]
- 0.427 mM for NADH (pH 7.5, 30°C, mutant enzyme R242E); Pseudomonas nitroreducens [Kanteev 2015]
- 0.531 mM for NADH (pH 7.5, 30°C, mutant enzyme G255F); Pseudomonas nitroreducens [Kanteev 2015]

kcat:
- turnover-numbers for mutant enzymes; Pseudomonas nitroreducens [Meyer 2002a]
- 0.005 s-1 for indole (wild-type enzyme); Pseudomonas nitroreducens [Meyer 2002b]
- 0.09 s-1 for indole (mutant enzyme HbpAind); Pseudomonas nitroreducens [Meyer 2002b]
- 0.14 s-1 for NADH (pH 7.5, 30°C, mutant enzyme R242A); Pseudomonas nitroreducens [Kanteev 2015]
- 0.15 s-1 for 2-Hydroxybiphenyl (pH 7.5, 30°C, mutant enzyme R242E); Pseudomonas nitroreducens [Kanteev 2015]
- 0.15 s-1 for NADH (pH 7.5, 30°C, mutant enzyme R242E); Pseudomonas nitroreducens [Kanteev 2015]
- 0.24 s-1 for NADH (pH 7.5, 30°C, mutant enzyme R242Q); Pseudomonas nitroreducens [Kanteev 2015]
- 0.46 s-1 for 2-Hydroxybiphenyl (mutant W97Y, pH 7.5, 30°C); Pseudomonas nitroreducens [Bregman-Cohen 2018]
- 0.46 s-1 for 2-Hydroxybiphenyl (pH 7.5, 30°C, mutant enzyme W225A); Pseudomonas nitroreducens [Kanteev 2015]
- 0.48 s-1 for 2-Hydroxybiphenyl (mutant W97A, pH 7.5, 30°C); Pseudomonas nitroreducens [Bregman-Cohen 2018]
- 0.71 s-1 for 2-Hydroxybiphenyl (pH 7.5, 30°C, mutant enzyme G255F); Pseudomonas nitroreducens [Kanteev 2015]
- 0.73 s-1 for 2-Hydroxybiphenyl (mutant M223E, pH 7.5, 30°C); Pseudomonas nitroreducens [Bregman-Cohen 2018]
- 0.95 s-1 for guaiacol; Pseudomonas nitroreducens [Meyer 2002a]
- 1.24 s-1 for 2-Hydroxybiphenyl (mutant M223A, pH 7.5, 30°C); Pseudomonas nitroreducens [Bregman-Cohen 2018]
- 1.34 s-1 for NADH (pH 7.5, 30°C, mutant enzyme G255F); Pseudomonas nitroreducens [Kanteev 2015]
- 1.4 s-1 for 2-Hydroxybiphenyl (turnover rate refers to the enzyme monomer and not to the tetramer); Pseudomonas nitroreducens [Suske 1999]
- 1.83 s-1 for 2-Hydroxybiphenyl (mutant M223I, pH 7.5, 30°C); Pseudomonas nitroreducens [Bregman-Cohen 2018]
- 1.97 s-1 for 2-Hydroxybiphenyl (mutant M223K, pH 7.5, 30°C); Pseudomonas nitroreducens [Bregman-Cohen 2018]
- 10.2 s-1 for 2-sec-Butylphenol (reaction with NADPH and O2); Pseudomonas nitroreducens [Suske 1997]
- 11.2 s-1 for NADPH (reaction with 2,2'-dihydroxybiphenyl and O2); Pseudomonas nitroreducens [Suske 1997]
- 11.9 s-1 for 2-Hydroxybiphenyl (wild-type enzyme); Pseudomonas nitroreducens [Meyer 2002a]
- 12.8 s-1 for 2-Hydroxybiphenyl (reaction with NADPH and O2); Pseudomonas nitroreducens [Suske 1997]
- 14.5 s-1 for 2-sec-Butylphenol (wild-type enzyme); Pseudomonas nitroreducens [Meyer 2002a]
- 14.9 s-1 for 2-Hydroxybiphenyl (reaction with NADH and O2); Pseudomonas nitroreducens [Suske 1997]
- 15.6 s-1 for 2-Hydroxybiphenyl (wild-type enzyme); Pseudomonas nitroreducens [Meyer 2002b]
- 15.8 s-1 for 2-sec-Butylphenol (reaction with NADH and O2); Pseudomonas nitroreducens [Suske 1997]
- 16.2 s-1 for NADH (reaction with 2-hydroxybiphenyl and O2); Pseudomonas nitroreducens [Suske 1997]
- 16.2 s-1 for O2 (reaction with 2-hydroxybiphenyl and NADH); Pseudomonas nitroreducens [Suske 1997]
- 18.8 s-1 for NADPH (reaction with 2-hydroxybiphenyl and O2); Pseudomonas nitroreducens [Suske 1997]
- 2.26 s-1 for 2-Hydroxybiphenyl (pH 7.5, 30°C, wild-type enzyme); Pseudomonas nitroreducens [Kanteev 2015]
- 2.26 s-1 for 2-Hydroxybiphenyl (recombinant wild-type enzyme, pH 7.5, 30°C); Pseudomonas nitroreducens [Bregman-Cohen 2018]
- 2.3 s-1 for 2-Hydroxybiphenyl (mutant enzyme HbpAind); Pseudomonas nitroreducens [Meyer 2002b]
- 2.75 s-1 for 2-Hydroxybiphenyl (mutant M321V, pH 7.5, 30°C); Pseudomonas nitroreducens [Bregman-Cohen 2018]
- 2.79 s-1 for 2-Hydroxybiphenyl (mutant M321L, pH 7.5, 30°C); Pseudomonas nitroreducens [Bregman-Cohen 2018]
- 3.01 s-1 for 2-Hydroxybiphenyl (mutant M321A, pH 7.5, 30°C); Pseudomonas nitroreducens [Bregman-Cohen 2018]
- 3.16 s-1 for NADH (pH 7.5, 30°C, wild-type enzyme); Pseudomonas nitroreducens [Kanteev 2015]
- 3.45 s-1 for NADH (pH 7.5, 30°C, mutant enzyme W225A); Pseudomonas nitroreducens [Kanteev 2015]
- 3.94 s-1 for 2-Hydroxybiphenyl (mutant M321F, pH 7.5, 30°C); Pseudomonas nitroreducens [Bregman-Cohen 2018]
- 4.51 s-1 for 2-Hydroxybiphenyl (pH 7.5, 30°C, mutant enzyme W225Y); Pseudomonas nitroreducens [Kanteev 2015]
- 4.54 s-1 for 2-Hydroxybiphenyl (mutant M223Q, pH 7.5, 30°C); Pseudomonas nitroreducens [Bregman-Cohen 2018]
- 5.8 s-1 for NADH (pH 7.5, 30°C, mutant enzyme W225Y); Pseudomonas nitroreducens [Kanteev 2015]
- 9 s-1 for 2,2'-Dihydroxybiphenyl (reaction with NADH and O2); Pseudomonas nitroreducens [Suske 1997]
- 9.4 s-1 for 2,2'-Dihydroxybiphenyl (reaction with NADPH and O2); Pseudomonas nitroreducens [Suske 1997]
- 9.8 s-1 for NADH (reaction with 2,2'-dihydroxybiphenyl and O2); Pseudomonas nitroreducens [Suske 1997]

kcat/KM:
- 0.314 mM-1 s-1 for NADH (pH 7.5, 30°C, mutant enzyme R242A); Pseudomonas nitroreducens [Kanteev 2015]
- 0.351 mM-1 s-1 for NADH (pH 7.5, 30°C, mutant enzyme R242E); Pseudomonas nitroreducens [Kanteev 2015]
- 1.08 mM-1 s-1 for NADH (pH 7.5, 30°C, mutant enzyme R242Q); Pseudomonas nitroreducens [Kanteev 2015]
- 100.8 mM-1 s-1 for 2-Hydroxybiphenyl (mutant M223A, pH 7.5, 30°C); Pseudomonas nitroreducens [Bregman-Cohen 2018]
- 14 mM-1 s-1 for NADH (pH 7.5, 30°C, mutant enzyme W225A); Pseudomonas nitroreducens [Kanteev 2015]
- 178.9 mM-1 s-1 for 2-Hydroxybiphenyl (mutant M321L, pH 7.5, 30°C); Pseudomonas nitroreducens [Bregman-Cohen 2018]
- 179.7 mM-1 s-1 for 2-Hydroxybiphenyl (mutant M321V, pH 7.5, 30°C); Pseudomonas nitroreducens [Bregman-Cohen 2018]
- 2.53 mM-1 s-1 for NADH (pH 7.5, 30°C, mutant enzyme G255F); Pseudomonas nitroreducens [Kanteev 2015]
- 20 mM-1 s-1 for 2-Hydroxybiphenyl (pH 7.5, 30°C, mutant enzyme W225A); Pseudomonas nitroreducens [Kanteev 2015]
- 20 mM-1 s-1 for NADH (pH 7.5, 30°C, wild-type enzyme); Pseudomonas nitroreducens [Kanteev 2015]
- 200 mM-1 s-1 for 2-Hydroxybiphenyl (pH 7.5, 30°C, mutant enzyme W225Y); Pseudomonas nitroreducens [Kanteev 2015]
- 2188.9 mM-1 s-1 for 2-Hydroxybiphenyl (mutant M321F, pH 7.5, 30°C); Pseudomonas nitroreducens [Bregman-Cohen 2018]
- 260.7 mM-1 s-1 for 2-Hydroxybiphenyl (mutant M223E, pH 7.5, 30°C); Pseudomonas nitroreducens [Bregman-Cohen 2018]
- 27.2 mM-1 s-1 for 2-Hydroxybiphenyl (mutant W97Y, pH 7.5, 30°C); Pseudomonas nitroreducens [Bregman-Cohen 2018]
- 30 mM-1 s-1 for 2-Hydroxybiphenyl (pH 7.5, 30°C, mutant enzyme G255F); Pseudomonas nitroreducens [Kanteev 2015]
- 303.1 mM-1 s-1 for 2-Hydroxybiphenyl (mutant M223K, pH 7.5, 30°C); Pseudomonas nitroreducens [Bregman-Cohen 2018]
- 5.4 mM-1 s-1 for 2-Hydroxybiphenyl (pH 7.5, 30°C, mutant enzyme R242A); Pseudomonas nitroreducens [Kanteev 2015]
- 57 mM-1 s-1 for NADH (pH 7.5, 30°C, mutant enzyme W225Y); Pseudomonas nitroreducens [Kanteev 2015]
- 57.7 mM-1 s-1 for 2-Hydroxybiphenyl (mutant M223Q, pH 7.5, 30°C); Pseudomonas nitroreducens [Bregman-Cohen 2018]
- 65.2 mM-1 s-1 for 2-Hydroxybiphenyl (mutant M321A, pH 7.5, 30°C); Pseudomonas nitroreducens [Bregman-Cohen 2018]
- 729 mM-1 s-1 for 2-Hydroxybiphenyl (recombinant wild-type enzyme, pH 7.5, 30°C); Pseudomonas nitroreducens [Bregman-Cohen 2018]
- 730 mM-1 s-1 for 2-Hydroxybiphenyl (pH 7.5, 30°C, wild-type enzyme); Pseudomonas nitroreducens [Kanteev 2015]
- 77.5 mM-1 s-1 for 2-Hydroxybiphenyl (mutant M223I, pH 7.5, 30°C); Pseudomonas nitroreducens [Bregman-Cohen 2018]
- 80 mM-1 s-1 for 2-Hydroxybiphenyl (mutant W97A, pH 7.5, 30°C); Pseudomonas nitroreducens [Bregman-Cohen 2018]

Function:
- residue Trp97 stabilizes the substrate in the active site, residue Met223 is involved in NADH entrance or binding to the active site, and residue Pro320 might facilitate FAD movement. Molecular docking study with wild-type and mutant enzymes and FAD and substrates; Pseudomonas nitroreducens [Bregman-Cohen 2018]
- sequence comparisons, three-dimensional enzyme structure analysis, and structure comparisons with 2-hydroxybiphenyl 3-monooxygenase (HbpA, PDB ID 4cy8) from Pseudomonas nitroreducens and 2-methyl-3-hydroxypyridine-5-carboxylic acid oxygenase (MHPCO) from Mesorhizobium japonicum, overview. Despite having only 14% similarity in their primary sequences, pairwise structure alignments of PobA from Pseudomonas putida with HbpA from Pseudomonas nitroreducens and MHPCO from Mesorhizobium japonicum reveal local similarities between these structures. Key residues in the FAD-binding and substrate-binding sites of PobA are highly conserved spatially across the proteins from all three species. Key secondary-structure elements important for catalysis, such as the betaalphabeta fold, beta-sheet wall and alpha12 helix, are conserved across this expanded class of oxygenases; Pseudomonas nitroreducens [Lazar 2019b]
- physiological function (2-hydroxybiphenyl 3-monooxygenase is a flavin-containing NADH-dependent aromatic hydroxylase that oxidizes a broad range of 2-substituted phenols); Pseudomonas nitroreducens [Bregman-Cohen 2018]
- physiological function (HbpA hydroxylates its substrate 2-hydroxybiphenyl to 2,3-dihydroxybiphenyl); Pseudomonas nitroreducens [Lazar 2019b]

Variants:
- direct enzyme evolution of EC 1.14.13.44 results in an enzyme variant HbpAind, that hydroxylates indole and indole derivatives such as hydroxyindoles and 5-bromoindole. The wild-type protein does not catalyze theses reactions. HbpAind contains amino acid substitutions D222V and V368A. The activity for indole hydroxylation is increased 18fold in this variant; Pseudomonas nitroreducens [Meyer 2002b]
- site-directed saturation mutagenesis of HbpA and library screening, altering 2-hydroxybiphenyl 3-monooxygenase regioselectivity by protein engineering for the production of a new antioxidant. Modulation of the enzyme activity and selectivity via mutation of several residues in the active site pocket; Pseudomonas nitroreducens [Bregman-Cohen 2018]
- G255F (the variant exhibits 7% compared to the specific activity of the wild-type enzyme on NADH and 2,3-dihydroxybiphenyl, suggesting inhibition of substrate entrance into the active site by the large aromatic residue); Pseudomonas nitroreducens [Kanteev 2015]
- I244V (mutant enzyme has a 30% higher specific activity with 2-sec-butylphenol, guaiacol, and 2-hydroxybiphenyl. The Km-value for guaiacol decreases with this mutant, but the Km-value for 2-hydroxybiphenyl increase); Pseudomonas nitroreducens [Meyer 2002a]
- M223A (site-directed saturation mutagenesis, the mutant shows reduced activity compared to wild-type enzyme); Pseudomonas nitroreducens [Bregman-Cohen 2018]
- M223E (site-directed saturation mutagenesis, the mutant shows reduced activity compared to wild-type enzyme); Pseudomonas nitroreducens [Bregman-Cohen 2018]
- M223I (site-directed saturation mutagenesis, the mutant shows reduced activity compared to wild-type enzyme); Pseudomonas nitroreducens [Bregman-Cohen 2018]
- M223K (site-directed saturation mutagenesis, the mutant shows reduced activity compared to wild-type enzyme); Pseudomonas nitroreducens [Bregman-Cohen 2018]
- M223Q (site-directed saturation mutagenesis, the mutant shows reduced activity compared to wild-type enzyme); Pseudomonas nitroreducens [Bregman-Cohen 2018]
- M321A (site-directed saturation mutagenesis, the mutant variant demonstrates altered regioselectivity by oxidizing 3-hydroxybiphenyl, and thus enabling the production of a distinct antioxidant, 3,4-dihydroxybiphenyl, with similar ferric reducing capacity to the well-studied piceatannol. Mutant enzyme crystal structure analysis and comparison to the wild-type enzyme structure); Pseudomonas nitroreducens [Bregman-Cohen 2018]
- M321F (site-directed saturation mutagenesis, wild-type HbpA possess pro-S enantioselectivity towards the production of several chiral sulfoxides, whereas the mutant M321F exhibits improved enantioselectivity and increased activity compared to wild-type); Pseudomonas nitroreducens [Bregman-Cohen 2018]
- M321L (site-directed saturation mutagenesis, the mutant shows reduced activity compared to wild-type enzyme); Pseudomonas nitroreducens [Bregman-Cohen 2018]
- M321V (site-directed saturation mutagenesis, the mutant shows reduced activity compared to wild-type enzyme); Pseudomonas nitroreducens [Bregman-Cohen 2018]
- P320X (site-directed mutagenesis, all mutations of Pro320 in the library result in activity loss. Therefore, it appears that a proline at this position is crucial for the catalytic reaction. The short distance of Pro320 from the FAD cofactor implies its involvement in enabling the movement of FAD, which is imperative for HbpA activity. Pro320 is conserved among flavin monooxygenases. In aklavinone-11-hydroxylase (RdmE), para-hydroxybenzoate hydroxylase (pHBH), and phenol hydroxylase (PH), this position next to the FAD is occupied by Pro315, Pro293, and Pro364, respectively); Pseudomonas nitroreducens [Bregman-Cohen 2018]
- R242A (the variant is not active on NADH and 2,3-dihydroxybiphenyl); Pseudomonas nitroreducens [Kanteev 2015]
- R242E (the variant is not active on NADH and 2,3-dihydroxybiphenyl); Pseudomonas nitroreducens [Kanteev 2015]
- R242Q (the variant is not active on NADH and 2,3-dihydroxybiphenyl); Pseudomonas nitroreducens [Kanteev 2015]
- V368A/L417F (double replacement improves the efficiency of substrate hydroxylation by reducing the uncoupled oxidation of NADH. With guaiacol as substrate, the Vmax is increased and the Km-value is decreased. With 2-tert-butylphenol as substrate the turnover number is increased more than 5fold); Pseudomonas nitroreducens [Meyer 2002a]
- W225A (the variant exhibits 7% compared to the specific activity of the wild-type enzyme on NADH and 2,3-dihydroxybiphenyl); Pseudomonas nitroreducens [Kanteev 2015]
- W225Y (the variant exhibits 122% compared to the specific activity of the wild-type enzyme on NADH and 2,3-dihydroxybiphenyl); Pseudomonas nitroreducens [Kanteev 2015]
- W97A (site-directed saturation mutagenesis, the mutant shows reduced activity compared to wild-type enzyme); Pseudomonas nitroreducens [Bregman-Cohen 2018]
- W97Y (site-directed saturation mutagenesis, the mutant shows reduced activity compared to wild-type enzyme); Pseudomonas nitroreducens [Bregman-Cohen 2018]

Subunits:
- tetramer; Pseudomonas nitroreducens [Meyer 2003]
- tetramer (4 * 60000, SDS-PAGE); Pseudomonas nitroreducens [Suske 1997]
- tetramer (the structure of the tetramer is determined, there is a large cavity at the centre of the tetramer into which the side chains of several hydrophilic amino acids of each monomer, including Glu75 and Tyr76, are projected); Pseudomonas nitroreducens [Jensen 2015]

Molecular weight:
- 256000 Da; Pseudomonas nitroreducens [Meyer 2003]
- 256000 Da (gel filtration); Pseudomonas nitroreducens [Suske 1997]
- 60000 Da (4 * 60000, SDS-PAGE); Pseudomonas nitroreducens [Suske 1997]

pH optimum:
- 7.5; Pseudomonas nitroreducens [Suske 1997]
- 7.5 (assay at); Pseudomonas nitroreducens [Jensen 2015, Bregman-Cohen 2018]

pH range:
- 7.2-7.8 (more than 80% of maximal activity at pH 7.2 and pH 7.8, beyond pH 7.8 activity declines abruptly with increasing pH); Pseudomonas nitroreducens [Suske 1997]

Temperature optimum:
- 30 °C; Escherichia coli [Held 1999]
- 30 °C (assay at); Pseudomonas nitroreducens [Bregman-Cohen 2018]

Storage:
- -20°C, pure enzyme at concentration of 3.8 mg/ml in 50 mM phosphate buffer, pH 7.5, stable for at least 6 months; Pseudomonas nitroreducens [Suske 1997]

References:
[Meyer 2002a] Meyer, A.; Schmid, A.; Held, M.; Westphal, A.H.; Rothlisberger, M.; Kohler, H.P.E.; Van Berkel, W.J.H.; Witholt, B. Changing the substrate reactivity of 2-hydroxybiphenyl 3-monooxygenase from Pseudomonas azelaica HBP1 by directed evolution (2002), J. Biol. Chem., 277, 5575-5582.
[Meyer 2002b] Meyer, A.; Wursten, M.; Schmid, A.; Kohler, H.P.; Witholt, B. Hydroxylation of indole by laboratory-evolved 2-hydroxybiphenyl 3-monooxygenase (2002), J. Biol. Chem., 277, 34161-34167.
[Suske 1999] Suske, W.A.; Van Berkel, W.J.H.; Kohler, H.P.E. Catalytic mechanism of 2-hydroxybiphenyl 3-monooxygenase, a flavoprotein from Pseudomonas azelaica HBP1 (1999), J. Biol. Chem., 274, 33355-33365.
[Suske 1997] Suske, W.A.; Held, M.; Schmid, A.; Fleischmann, T.; Wubbolts, M.G.; Kohler, H.P.E. Purification and characterization of 2-hydroxybiphenyl 3-monooxygenase, a novel NADH-dependent, FAD-containing aromatic hydroxylase from Pseudomonas azelaica HBP1 (1997), J. Biol. Chem., 272, 24257-24265.
[Meyer 2003] Meyer, A.; Tanner, D.; Schmid, A.; Sargent, D.F.; Kohler, H.P.; Witholt, B. Crystallization and preliminary X-ray analysis of native and selenomethionine 2-hydroxybiphenyl 3-monooxygenase (2003), Acta Crystallogr. Sect. D, 59, 741-743.
[Held 1999] Held, M.; Schmid, A.; Kohler, H.P.; Suske, W.; Witholt, B.; Wubbolts, M. An integrated process for the production of toxic catechols from toxic phenols based on a designer biocatalyst (1999), Biotechnol. Bioeng., 62, 641-648.
[Kanteev 2015] Kanteev, M.; Bregman-Cohen, A.; Deri, B.; Shahar, A.; Adir, N.; Fishman, A. A crystal structure of 2-hydroxybiphenyl 3-monooxygenase with bound substrate provides insights into the enzymatic mechanism (2015), Biochim. Biophys. Acta, 1854, 1906-1913 .
[Jensen 2015] Jensen, C.N.; Mielke, T.; Farrugia, J.E.; Frank, A.; Man, H.; Hart, S.; Turkenburg, J.P.; Grogan, G. Structures of the Apo and FAD-bound forms of 2-hydroxybiphenyl 3-monooxygenase (HbpA) locate activity hotspots identified by using directed evolution (2015), ChemBioChem, 16, 968-976 .
[Lazar 2019a] Lazar, J.T.; Shuvalova, L.; Rosas-Lemus, M.; Kiryukhina, O.; Satchell, K.J.F.; Minasov, G. Structural comparison of p-hydroxybenzoate hydroxylase (PobA) from Pseudomonas putida with PobA from other Pseudomonas spp. and other monooxygenases (2019), Acta Crystallogr. F Struct. Biol. Commun., 75, 507-514 .
[Lazar 2019b] Lazar, J.T.; Shuvalova, L.; Rosas-Lemus, M.; Kiryukhina, O.; Satchell, K.J.F.; Minasov, G. Structural comparison of p-hydroxybenzoate hydroxylase (PobA) from Pseudomonas putida with PobA from other Pseudomonas spp. and other monooxygenases (2019), Acta Crystallogr. Sect. F, 75, 507-514 .
[Bregman-Cohen 2018] Bregman-Cohen, A.; Deri, B.; Maimon, S.; Pazy, Y.; Fishman, A. Altering 2-hydroxybiphenyl 3-monooxygenase regioselectivity by protein engineering for the production of a new antioxidant (2018), ChemBioChem, 19, 583-590 .